MNXR147082: glycerophosphodiester glycerophosphohydrolase

Reaction: sn-glycerol 3-phosphate + Alcohol = a sn-glycero-3-phosphodiester + H2O
Not balanced or not checked.
EC numbers: 3.1.4.46 (glycerophosphodiester phosphodiesterase)

The same reaction in each source database:
- KEGG R00857 (glycerophosphodiester glycerophosphohydrolase): Glycerophosphodiester + H2O <=> Alcohol + sn-Glycerol 3-phosphate
